Physiological and transcriptomic analysis uncovers salinity stress mechanisms in a facultative crassulacean acid metabolism plant Dendrobium officinale
Physiological and transcriptomic analysis uncovers salinity stress mechanisms in a facultative crassulacean acid metabolism plant Dendrobium officinale . Mingze Zhang, et al. Front Plant Sci. 2022;13:1028245. PMC9582936, F4

Changes in the expression of plant hormone signal transduction pathway under salt treatment. (A) Expression analysis of auxin signal transduction pathway genes. AUX1, auxin influx carrier 1; TIR1, transport inhibitor response 1; Aux/IAA, auxin/indole acetic acid protein; ARF, auxin response factor; GH3, Gretchen Hagen; SAUR, small auxin-up RNAs. (B) Expression analysis of cytokinin signal transduction pathway genes. HK, histidine kinase; AHP, histidine-containing phosphotransfer protein; A-ARR, type‐A Arabidopsis response regulator; B-ARR, type‐B Arabidopsis response regulator. (C) Expression analysis of ABA signal transduction pathway genes. PRY/PRL, abscisic acid receptor PYR/PYL family; PPC2C, protein phosphatase-2C; SnRK2, SNF1‐related protein kinase 2, ABF, ABA responsive element binding factor. (D) Expression analysis of ethylene signal transduction pathway genes. ETR, ethylene receptor; CTR1, serine/threonine-protein kinase 1; SIMKK, mitogen-activated protein kinase kinase; MPK6, mitogen-activated protein kinase 6; EIN2/3, ethylene-insensitive protein 2/3; EBF1/2, EIN3‐binding F‐box protein 1/2; ERF1/2, ethylene-responsive transcription factor 1/2. (E) Expression analysis of JA signal transduction pathway genes. JAR1, jasmonic acid-amino synthetase; COI1, coronatine-insensitive protein 1, MYC2, transcription factor MYC2. The pathways were redraw based on ‘Plant hormone signal transduction’ in the KEGG database (https://www.kegg.jp/). Genes that changed significantly in at least one time point after salt treatment are shown.

Automatic matches of the figure's words to Homo sapiens gene names (unchecked): EBF2, EBF1
